FAS
Type: protein
Organism: Homo sapiens
Identifier: P25445
Protein name: Tumor necrosis factor receptor superfamily member 6

Curated causal relations that act on it:
FAS (Tumor necrosis factor receptor superfamily member 6) up-regulates the activity of FAS by binding.
  Evidence (PMID 14585074; Homo sapiens): The fas receptor, upon binding to the fasl, trimerizes
  Evidence (PMID 19305384; Homo sapiens, B-lymphocyte): Fas/FasL, TRAIL/DR4, TRAIL/DR5 and TNF-alpha/TNFR1 are ligand/receptor pairs of the tumor necrosis factor/nerve growth factor family, which are able to induce apoptosis by trimerization of the receptor by its corresponding ligand.

FASLG (Tumor necrosis factor ligand superfamily member 6) up-regulates the activity of FAS by binding.
  Evidence (PMID 14965271; Homo sapiens): Fas (CD95) is activated by its natural ligand FasL
  Evidence (PMID 9228058; Homo sapiens, HEK-293 cell, kidney): The death-inducing receptor fas is activated when cross-linked by the type ii membrane protein faslg (fasl)

RIPK1 (Receptor-interacting serine/threonine-protein kinase 1) up-regulates the activity of FAS by binding.
  Evidence (PMID 18545270; Homo sapiens): The death domain of the rip1 kinase binds to death receptors such as fas that is required for caspase 8 activation and apoptosis

MLXIPL (Carbohydrate-responsive element-binding protein) increases the expression of FAS by transcriptional regulation.
  Evidence (PMID 15496471; Mus musculus, liver): The present study provides evidence for a direct and dominant role of ChREBP in the glucose regulation of two key liver lipogenic enzymes, acetyl-CoA carboxylase (ACC) and fatty acid synthase (FAS)

TP53 (Cellular tumor antigen p53) increases the expression of FAS by transcriptional regulation.
  Evidence (PMID 9841917; Homo sapiens, breast cancer cell; Nuclear p53): In an attempt to understand how CD95 expression is regulated by p53, we identified a p53-responsive element within the first intron of the CD95 gene, as well as three putative elements within the promoter. The intronic element conferred transcriptional activation by p53 and cooperated with p53-responsive elements in the promoter of the CD95 gene. wt p53 bound to and transactivated the CD95 gene,

AKT (protein family: AKT1, AKT2, AKT3) down-regulates FAS (indirect).
  Evidence (PMID 15004527; Homo sapiens): Akt may serve to stimulate certain proteins (e.g., Ikk) involved in the prevention of apoptosis such as nf-kb as well as repress other proteins normally involved in the induction of apoptosis such as the forkhead transcription factors (fkhr, now know as foxo3), creb, glycogen synthetase-3 kinase-beta (gsk-3beta), fas, caspase-9 and cell cycle inhibitors such as p27

AKT1 (RAC-alpha serine/threonine-protein kinase) down-regulates FAS (indirect).
  Evidence (PMID 15004527; Homo sapiens): Akt may serve to stimulate certain proteins (e.g., Ikk) involved in the prevention of apoptosis such as nf-kb as well as repress other proteins normally involved in the induction of apoptosis such as the forkhead transcription factors (fkhr, now know as foxo3), creb, glycogen synthetase-3 kinase-beta (gsk-3beta), fas, caspase-9 and cell cycle inhibitors such as p27

DAXX (Death domain-associated protein 6) down-regulates FAS by binding.
  Evidence (PMID 9215629; Homo sapiens): A c-terminal portion of daxx interacts with the fas death domain. The fas-binding domain of daxx is a dominant-negative inhibitor of both fas-induced apoptosis and jnk activation.

EGR1 (Early growth response protein 1) represses the expression of FAS by transcriptional regulation (indirect).
  Evidence (PMID 9300687; Homo sapiens): Thus, Egr-1 seems to control the expression of downstream target genes not only as a transcriptional activator, but also as a repressor molecule. In B cells, Egr-1 therefore plays a critical role in integrating the short-lived signal delivered by triggering of the Ag receptor into phenotypic changes, including repression of CD95 and CD23 transcription.